RHEA:36679: dTDP-4-dehydro-6-deoxy-alpha-D-gulose 4-ketoreductase

Enzyme classification: EC 1.1.1.364, dTDP-4-dehydro-6-deoxy-alpha-D-gulose 4-ketoreductase
Equation: dTDP-6-deoxy-alpha-D-allose + NAD(+) = dTDP-4-dehydro-6-deoxy-alpha-D-allose + NADH + H(+)
Left side:
- dTDP-6-deoxy-alpha-D-allose [dTDP-6-deoxy-α-D-allose(2−)]: CHEBI:74143; formula C16H24N2O15P2, charge -2; SMILES Cc1cn([C@H]2C[C@H](O)[C@@H](COP(=O)([O-])OP(=O)([O-])O[C@H]3O[C@H](C)[C@@H](O)[C@@H](O)[C@H]3O)O2)c(=O)[nH]c1=O
- NAD(+) [NAD(1−)]: CHEBI:57540; formula C21H26N7O14P2, charge -1; SMILES NC(=O)c1ccc[n+]([C@@H]2O[C@H](COP(=O)([O-])OP(=O)([O-])OC[C@H]3O[C@@H](n4cnc5c(N)ncnc54)[C@H](O)[C@@H]3O)[C@@H](O)[C@H]2O)c1
Right side:
- dTDP-4-dehydro-6-deoxy-alpha-D-allose [dTDP-4-dehydro-6-deoxy-α-D-gulose(2−)]: CHEBI:76253; formula C16H22N2O15P2, charge -2; SMILES Cc1cn([C@H]2C[C@H](O)[C@@H](COP(=O)([O-])OP(=O)([O-])O[C@H]3O[C@H](C)C(=O)[C@@H](O)[C@H]3O)O2)c(=O)[nH]c1=O
- NADH [NADH(2−)]: CHEBI:57945; formula C21H27N7O14P2, charge -2; SMILES NC(=O)C1=CN([C@@H]2O[C@H](COP(=O)([O-])OP(=O)([O-])OC[C@H]3O[C@@H](n4cnc5c(N)ncnc54)[C@H](O)[C@@H]3O)[C@@H](O)[C@H]2O)C=CC1
- H(+) [hydron]: CHEBI:15378; formula H, charge 1; SMILES [H+]
Reaction SMILES (left to right): CC1=CN([C@H]2C[C@H](O)[C@@H](COP(=O)([O-])OP(=O)([O-])O[C@H]3O[C@H](C)[C@@H](O)[C@@H](O)[C@H]3O)O2)C(=O)NC1=O.NC(=O)C1=CC=C[N+]([C@@H]2O[C@H](COP(=O)([O-])OP(=O)([O-])OC[C@H]3O[C@@H](N4C=NC5=C4N=CN=C5N)[C@H](O)[C@@H]3O)[C@@H](O)[C@H]2O)=C1>>CC1=CN([C@H]2C[C@H](O)[C@@H](COP(=O)([O-])OP(=O)([O-])O[C@H]3O[C@H](C)C(=O)[C@@H](O)[C@H]3O)O2)C(=O)NC1=O.NC(=O)C1=CN([C@@H]2O[C@H](COP(=O)([O-])OP(=O)([O-])OC[C@H]3O[C@@H](N4C=NC5=C4N=CN=C5N)[C@H](O)[C@@H]3O)[C@@H](O)[C@H]2O)C=CC1.[H+]
Status: approved, chemically balanced.
Cross-references: MetaCyc RXN-15048; KEGG R06438

Enzymes curated in Swiss-Prot (2 proteins, 2 organisms):
- Streptomyces bikiniensis: chmD, dTDP-4-dehydro-6-deoxy-D-allose reductase (Q5SFA6; experimental; PMID:23116432)
- Streptomyces sp: gerKI, dTDP-4-dehydro-6-deoxy-D-allose reductase (Q331Q7; experimental; PMID:17053005)

Literature: PMID:17053005, PMID:10510490, PMID:12583909, PMID:23116432
